Organism: Synechococcus sp. (strain ATCC 27144 / PCC 6301 / SAUG 1402/1) (Anacystis nidulans)

Sub-pathway: protoheme from protoporphyrin-IX
Step 1 of 1: Ferrochelatase, gene hemH (syc1368_c), UniProt Q5N2B2, EC 4.98.1.1
  heme b + 2 H(+) = protoporphyrin IX + Fe(2+) [RHEA:22584]
  Location: Cytoplasm
  Evidence for the pathway: by sequence model

Pathway: protoheme biosynthesis (porphyrin-containing compound metabolism) in Synechococcus sp. (strain ATCC 27144 / PCC 6301 / SAUG 1402/1) (Anacystis nidulans).
